Category: MacrophageMannoseR;SCAR
Organism: Homo sapiens
Source: Surfaceome, subclasses

Members (5):
CD302, LY75, MRC1, MRC2, PLA2R1